Organism: Homo sapiens
Type: enzyme
Location: Cytoplasmic
General function: Involved in DNA binding
Domains: RNA_pol_L (PF01193), RNA_pol_A_bac (PF01000)

Associated metabolites
Cytidine triphosphate; Pyrophosphate; Uridine triphosphate; Adenosine triphosphate; Guanosine triphosphate; Phosphate

Gene Ontology
Function: protein dimerization activity; dna-directed rna polymerase activity; rna polymerase activity; nucleotidyltransferase activity; dna binding; nucleic acid binding; transferase activity, transferring phosphorus-containing groups; binding; catalytic activity; transferase activity; protein binding
Process: cellular macromolecule biosynthetic process; transcription; macromolecule biosynthetic process; metabolic process; biosynthetic process

References
PMID 15489334

Protein: POLR1C protein (gene POLR1C, UniProt Q96HT3, HMDBP09350, locus 6p21.1)